MNXR135260: Pregnenolone,hydrogen-donor:oxygen oxidoreductase (17-alpha-hydroxylating)

Reaction: AH2 (MNXM1102421) + pregnenolone (MNXM735193) + O2 (MNXM735438) = A (MNXM35) + 17alpha-hydroxypregnenolone (MNXM730460) + H2O (WATER)
Not balanced or not checked.
EC numbers: 1.14.99.9 (Transferred entry: 1.14.14.19)

The same reaction in each source database:
- ModelSEED rxn06482 (Pregnenolone,hydrogen-donor:oxygen oxidoreductase (17-alpha-hydroxylating); (17-alpha-hydroxylating); Pregnenolone,hydrogen-donor:oxygen oxidoreductase; R03783): O2 + Pregnenolone + AH2 = H2O + 17alpha-Hydroxypregnenolone + A
